Regulon: Zur regulon
Organism: Synechocystis sp. PCC 6803
Source: RegPrecise 3
Regulator type: Transcription factor
Regulation mode: repressor
Size: 5 genes in 3 operons
Method: comparative genomics reconstruction; positions are relative to the first gene's start codon
Biological process: Zinc homeostasis
Effector: Zinc ion, (Zn2+)
Regulator family: FUR
Regulator locus tag: sll1937
Regulog: Zur - Cyanobacteria

Regulated operons:
Operon ompZ
  Site: ATGATAATGATTATCATTATTTA at -118 (score 6.7)
  ompZ (sll1550): Predicted zink uptake outer membrane protein
Operon znuA-znuB-znuC
  Site: ATGATAATGATTATCGTTTATTG at -84 (score 5.6)
  znuA (slr2043): Zinc ABC transporter, substrate-binding protein
  znuB (slr2044): Zinc ABC transporter, ATP-binding protein
  znuC (slr2045): Zinc ABC transporter, permease protein
Operon zur
  Site: CAATAAACGATAATCATTATCAT at -45 (score 5.6)
  zur (sll1937): Zinc uptake transcription regulator, Fur family
